Organism: Mus musculus

Ligands in cell-cell communication lists:
1. F2 (Prothrombin): listed by NicheNet v1, Yuzwa 2016; predicted
2. Agt (Angiotensinogen): listed by NicheNet v1; predicted
3. Avp (Vasopressin-neurophysin 2-copeptin): listed by NicheNet v1; predicted
4. Cck (Cholecystokinin): listed by NicheNet v1; predicted
5. Dbh+Slc18a1: listed by CellChatDB v2; Noradrenaline signalling; non-protein signaling
6. Dbh+Slc18a2: listed by CellChatDB v2; Noradrenaline signalling; non-protein signaling
7. Dbh+Slc6a2: listed by CellChatDB v2; Noradrenaline signalling; non-protein signaling
8. Edn1 (Endothelin-1): listed by NicheNet v1; predicted
9. Edn2 (Endothelin-2): listed by NicheNet v1; predicted
10. Edn3 (Endothelin-3): listed by NicheNet v1; predicted
11. Epi (made or released through Th+Ddc+Dbh+Pnmt+Slc18a1+Slc18a2): listed by NeuronChatDB; Neurotransmitter
12. Epinephrine: listed by MEBOCOST; metabolite receptor
13. Gast (Gastrin): listed by NicheNet v1; predicted
14. Gcg (Pro-glucagon): listed by NicheNet v1; predicted
15. Ghrl (Appetite-regulating hormone): listed by NicheNet v1; predicted
16. Gnrh1 (Progonadoliberin-1): listed by NicheNet v1; predicted
17. Grp (Gastrin-releasing peptide): listed by NicheNet v1; predicted
18. Hcrt (Hypocretin neuropeptide precursor): listed by NicheNet v1; predicted
19. NE (made or released through Th+Ddc+Dbh+Slc18a1+Slc18a2): listed by NeuronChatDB; Neurotransmitter
20. Nmb (Neuromedin-B): listed by NicheNet v1; predicted
21. Norepinephrine: listed by MEBOCOST; metabolite receptor
22. Npff (Pro-FMRFamide-related neuropeptide FF): listed by NicheNet v1; predicted
23. Nts (Neurotensin/neuromedin N): listed by NicheNet v1; predicted
24. Oxt (Oxytocin-neurophysin 1): listed by NicheNet v1; predicted
25. PF4V1: listed by Yuzwa 2016
26. Pmch (Pro-MCH): listed by NicheNet v1; predicted
27. Pnmt+Slc18a1: listed by CellChatDB v2; Adrenaline signalling; non-protein signaling
28. Pnmt+Slc18a2: listed by CellChatDB v2; Adrenaline signalling; non-protein signaling
29. Ppbp: listed by Yuzwa 2016
30. Prok1 (Prokineticin-1): listed by NicheNet v1; predicted
31. Qrfp (Orexigenic neuropeptide QRFP): listed by NicheNet v1; predicted
32. Saa1 (Serum amyloid A-1 protein): listed by NicheNet v1; predicted
33. Trh (Pro-thyrotropin-releasing hormone): listed by NicheNet v1; predicted
34. Ttr (Transthyretin): listed by Yuzwa 2016
35. Uts2 (Urotensin-2): listed by NicheNet v1; predicted
36. Uts2b (Urotensin-2B): listed by NicheNet v1; predicted
37. Xcl1 (Lymphotactin): listed by NicheNet v1; predicted

Receptor: Adra1b
Protein name: Alpha-1B adrenergic receptor